Pathway figure: Enzymatic conversion of SAH by MTAN and LuxS: Biosynthetic pathway to AI-2
Paper: Inhibition of S-ribosylhomocysteinase (LuxS) by substrate analogues modified at the ribosyl C-3 position. Stanislaw F. Wnuk, et al. Bioorg Med Chem. ;17(18):6699-6706. PMC2765115, F1
